Sulfate/Sulfite Metabolism (SMP0000041, PW000040)

Organism: Homo sapiens
Category: Metabolite Pathway / Metabolic

Summary
This pathway illustrates the conversion of sulfite to sulfate (via sulfate oxidase) and subsequent generation of adenylylsulfate (APS) via 3'-phosphoadenosine 5'-phosphosulfate synthase 2. APS is converted to phosphoadenylyl-sulfate (PAPS) via adenylylsulfate kinase. APS can also be regenerated from PAPS by 3'(2'), 5'-bisphosphate nucleotidase 1. PAPS is eventually converted to adenosine bisophosphate (PAP) through the action of several different enzymes including aryl sulfotransferase, chondroitin 4-sulfotransferase 13 and estrone sulfotransferase. The metabolism pathway in question is important for many reasons. Recall, that the sulfite ion is in fact the conjugate base of sulfurous acid. Moreover, this ion is found naturally in one of the worlds most popular beverages, wines. Beyond its natural occurence, sulfite ion had the property of stopping fermentation. As such, the addition of it to products such as wine can be used either as a preservative or to stop the fermentation process at a moment which is of interest. Finally, this preservation property goes beyond merely wines, and finds utility in dried fruits, potatoes, etc.

Steps
1. Sulfite + Water + Oxygen <=> Hydrogen peroxide + Sulfate; catalysed by Sulfite oxidase, mitochondrial (SUOX); EC 1.8.3.1; in Mitochondrion
2. Sulfate + Adenosine triphosphate => Adenosine phosphosulfate + Pyrophosphate; catalysed by Bifunctional 3'-phosphoadenosine 5'-phosphosulfate synthase 2 (PAPSS2); in Cytoplasm
3. Adenosine phosphosulfate + Adenosine triphosphate => Adenosine diphosphate + Phosphoadenosine phosphosulfate; catalysed by Bifunctional 3'-phosphoadenosine 5'-phosphosulfate synthase 2 (PAPSS2); in Cytoplasm
4. Phosphoadenosine phosphosulfate + Phenol => Phenol sulphate + Adenosine 3',5'-diphosphate; catalysed by Sulfotransferase 1A1 (SULT1A1); EC 2.8.2.1; in Cytoplasm
5. Water + Phosphoadenosine phosphosulfate => Adenosine phosphosulfate + Phosphate; catalysed by 3'(2'),5'-bisphosphate nucleotidase 1 (BPNT1); EC 3.1.3.7; in Cytoplasm
6. Phosphoadenosine phosphosulfate + Propyl alcohol => Adenosine 3',5'-diphosphate + Propyl sulfate; catalysed by Sulfotransferase family cytosolic 2B member 1 (SULT2B1); EC 2.8.2.2; in Cytosol
7. Chondroitin + Phosphoadenosine phosphosulfate => Adenosine 3',5'-diphosphate + Chondroitin 4-sulfate; catalysed by Carbohydrate sulfotransferase 11 (CHST11); EC 2.8.2.5; in Cytosol
8. Estrone + Phosphoadenosine phosphosulfate => Adenosine 3',5'-diphosphate + Estrone sulfate; in Cytoplasm

Proteins
Carbohydrate sulfotransferase 11 (CHST11, Q9NPF2); Bifunctional 3'-phosphoadenosine 5'-phosphosulfate synthase 2 (PAPSS2, O95340); Sulfotransferase family cytosolic 2B member 1 (SULT2B1, O00204); 3'(2'),5'-bisphosphate nucleotidase 1 (BPNT1, O95861); Sulfotransferase 1A1 (SULT1A1, P50225); Sulfite oxidase, mitochondrial (SUOX, P51687)

Metabolites
Adenosine 3',5'-diphosphate; Adenosine diphosphate; Adenosine phosphosulfate; Adenosine triphosphate; Chondroitin; Chondroitin 4-sulfate; Estrone; Estrone sulfate; Hydrogen peroxide; Oxygen; Phenol; Phenol sulphate; Phosphate; Phosphoadenosine phosphosulfate; Propyl alcohol; Propyl sulfate; Pyrophosphate; Sulfate; Sulfite; Water

References
PMID 8586770, PMID 7599189, PMID 15489334, PMID 24275569, PMID 9771708, PMID 10679223, PMID 10559207, PMID 10224133, PMID 14702039